Curated chemical-gene interactions, Comparative Toxicogenomics Database
Organism: Bos taurus

Effects on cell and tissue processes:
- the compound inhibits the reaction [Hydrogen Peroxide results in increased apoptotic DNA fragmentation], in Carotid Arteries, Endothelial Cells (PMID 15867141)
- the compound inhibits the reaction [Hydrogen Peroxide results in increased apoptotic process], in Carotid Arteries, Endothelial Cells (PMID 15867141)
- the compound inhibits the reaction [Hydrogen Peroxide results in increased response to oxidative stress], in Carotid Arteries, Endothelial Cells (PMID 15867141)

Compound: temocapril hydrochloride (MeSH C055603)
